Reaction: H2O + p-Nitrophenyl-N-acetyl-beta-chitobioside <-> N-Acetyl-beta-chitobioside + p-Nitrophenol (SABIO-RK)

Gallus gallus: lysozyme (EC 3.2.1.17), LYZ (P00698). Source: Switching by pulse electric field of the elevated enzymatic reaction in the core of polyion complex micelles (PMID 14664571).
  - H2O + p-Nitrophenyl-N-acetyl-beta-chitobioside => N-Acetyl-beta-chitobioside + p-Nitrophenol; tissue egg white; rate law Michaelis-Menten; pH 7.4, 25 °C; Km(p-Nitrophenyl-N-acetyl-beta-chitobioside) 6.51e-05 M, concentration(unknown compound) 0.00014 M, Vmax 1.74e-08 mol/s
  - p-Nitrophenyl-N-acetyl-beta-chitobioside + H2O => N-Acetyl-beta-chitobioside + p-Nitrophenol; tissue egg white; rate law Michaelis-Menten; pH 7.4, 25 °C; concentration(unknown compound) 0.00014 M, Vmax 1.59e-08 mol/s, Km(p-Nitrophenyl-N-acetyl-beta-chitobioside) 0.0161 M